Malonyl-CoA biosynthesis in Liriodendron tulipifera (Tuliptree) (Tulip poplar)

Class: Lipid metabolism

Sub-pathway: malonyl-CoA from acetyl-CoA
Step 1 of 1: Acetyl-coenzyme A carboxylase carboxyl transferase subunit beta, chloroplastic, gene accD, UniProt Q0G9L0, EC 2.1.3.15
  N(6)-carboxybiotinyl-L-lysyl-[protein] + acetyl-CoA = N(6)-biotinyl-L-lysyl-[protein] + malonyl-CoA [RHEA:54728]
  Cofactors: Zn(2+)
  Location: Plastid, chloroplast stroma
  Function: Component of the acetyl coenzyme A carboxylase (ACC) complex. Biotin carboxylase (BC) catalyzes the carboxylation of biotin on its carrier protein (BCCP) and then the CO(2) group is transferred by the transcarboxylase to acetyl-CoA to form malonyl-CoA.
  Evidence for the pathway: by sequence model
